# GLI2 (GLI family zinc finger 2)

Organism: Homo sapiens
Source: CollecTRI
Content: signed transcription factor to target gene interactions collected from curated and text-mined resources

Activated targets (68):
- HSPA4 (heat shock protein family A (Hsp70) member 4): TFactS; PMID 14691458
- ILF3 (interleukin enhancer binding factor 3): TFactS; PMID 14691458
- MMP2 (matrix metallopeptidase 2): TFactS; PMID 14691458
- PPP1CB (protein phosphatase 1 catalytic subunit beta): TFactS; PMID 14691458
- FOXE1 (forkhead box E1): ExTRI, GEREDB, NTNU curated, TFactS, TRRUST; PMID 14691458, 15140221, 15367491, 19360354
- HK1 (hexokinase 1): GEREDB, TFactS; PMID 11091085
- BCL2 (BCL2 apoptosis regulator): ExTRI, NTNU curated, TRRUST; PMID 15520176, 16880536, 21135115
- ZEB1 (zinc finger E-box binding homeobox 1): NTNU curated; PMID 23890107
- GLI1 (GLI family zinc finger 1): ExTRI, NTNU curated, Pavlidis2021, SIGNOR, TFactS; PMID 12165851, 15175043, 16571352, 9636069
- BGLAP (bone gamma-carboxyglutamate protein): ExTRI, GEREDB, NTNU curated; PMID 17442891
- IL6 (interleukin 6): TFactS; PMID 14691458
- TERT (telomerase reverse transcriptase): ExTRI, NTNU curated, Pavlidis2021; PMID 24086482
- PAX3 (paired box 3): GEREDB, TFactS; PMID 15039437
- IL1R2 (interleukin 1 receptor type 2): TFactS; PMID 14691458
- FGF13 (fibroblast growth factor 13): TFactS; PMID 14691458
- CDC7 (cell division cycle 7): TFactS; PMID 14691458
- TGFB1 (transforming growth factor beta 1): ExTRI, NTNU curated; PMID 22859956
- E2F1 (E2F transcription factor 1): TFactS; PMID 14691458
- CLK2 (CDC like kinase 2): TFactS; PMID 14691458
- HHIP (hedgehog interacting protein): GEREDB, SIGNOR; PMID 16571352, 19574535
- CCND2 (cyclin D2): GEREDB; PMID 12533516
- KRT17 (keratin 17): TFactS; PMID 16055733
- MEOX1 (mesenchyme homeobox 1): GEREDB, TFactS; PMID 14691458, 15039437
- DIO3 (iodothyronine deiodinase 3): TFactS; PMID 17720805
- ASCL1 (achaete-scute family bHLH transcription factor 1): ExTRI, NTNU curated, Pavlidis2021; PMID 21559470
- PTHLH (parathyroid hormone like hormone): ExTRI, GEREDB, NTNU curated; PMID 16885353, 19759178, 21868511
- TEAD1 (TEA domain transcription factor 1): TFactS; PMID 14691458
- BMP4 (bone morphogenetic protein 4): ExTRI, GEREDB, NTNU curated; PMID 18710724, 20934421
- XIAP (X-linked inhibitor of apoptosis): Pavlidis2021; PMID 21483830
- CTSL (cathepsin L): TFactS; PMID 14691458
- PCNA (proliferating cell nuclear antigen): TFactS; PMID 14691458
- CFLAR (CASP8 and FADD like apoptosis regulator): TFactS; PMID 18264131
- COL5A2 (collagen type V alpha 2 chain): TFactS; PMID 14691458
- BRD2 (bromodomain containing 2): TFactS; PMID 14691458
- BHLHE41 (basic helix-loop-helix family member e41): ExTRI, NTNU curated, TRRUST; PMID 24165159
- NEK2 (NIMA related kinase 2): Pavlidis2021; PMID 28035348
- TGFBI (transforming growth factor beta induced): TFactS; PMID 14691458
- CDC45 (cell division cycle 45): TFactS; PMID 14691458
- OLIG2 (oligodendrocyte transcription factor 2): SIGNOR
- MUC5AC (mucin 5AC, oligomeric mucus/gel-forming): ExTRI, NTNU curated, TRRUST; PMID 20972463
- PTCH1 (patched 1): ExTRI, GEREDB, NTNU curated, Pavlidis2021, SIGNOR, TFactS; PMID 14691458, 15087129, 16571352, 19574535, 9636069
- MAD2L1 (mitotic arrest deficient 2 like 1): TFactS; PMID 14691458
- FST (follistatin): NTNU curated, TFactS, TRRUST; PMID 14691458, 15140221, 18319260
- ADD3 (adducin 3): TFactS; PMID 14691458
- BMP2 (bone morphogenetic protein 2): ExTRI, NTNU curated, SIGNOR; PMID 16880529, 19103752
- CNTN2 (contactin 2): TFactS; PMID 14691458
- FOXF1 (forkhead box F1): GEREDB, SIGNOR, TRRUST; PMID 19049965, 19360354, 23034409
- CCND1 (cyclin D1): GEREDB, TFactS; PMID 12533516, 14691458
- SERPINB2 (serpin family B member 2): TFactS; PMID 14691458
- CCL17 (C-C motif chemokine ligand 17): TFactS; PMID 14691458
- CDK1 (cyclin dependent kinase 1): TFactS; PMID 14691458
- WNT2B (Wnt family member 2B): TRRUST; PMID 19360354
- SPART (spartin): TFactS; PMID 14691458
- IFITM5 (interferon induced transmembrane protein 5): ExTRI, NTNU curated, SIGNOR, TRRUST; PMID 23530031
- RUNX2 (RUNX family transcription factor 2): GEREDB; PMID 17442891
- NKX2-2 (NK2 homeobox 2): Pavlidis2021; PMID 17026983
- FOXL1 (forkhead box L1): GEREDB, TRRUST; PMID 19049965, 19360354
- HIP1 (huntingtin interacting protein 1): Pavlidis2021; PMID 16571352
- FEN1 (flap structure-specific endonuclease 1): TFactS; PMID 14691458
- PDGFRA (platelet derived growth factor receptor alpha): TRRUST; PMID 21135115
- TNC (tenascin C): TFactS; PMID 14691458
- ITGB1 (integrin subunit beta 1): TFactS; PMID 14691458
- CKS1B (CDC28 protein kinase regulatory subunit 1B): TFactS; PMID 14691458
- FGF19 (fibroblast growth factor 19): ExTRI, NTNU curated, Pavlidis2021, TFactS; PMID 15614767, 18279667
- CAMK1 (calcium/calmodulin dependent protein kinase I): TFactS; PMID 14691458
- EDN1 (endothelin 1): TFactS; PMID 14691458
- TGFA (transforming growth factor alpha): TFactS; PMID 14691458
- SOCS1 (suppressor of cytokine signaling 1): ExTRI, NTNU curated, TRRUST; PMID 24058673

Repressed targets (72):
- ABCA1 (ATP binding cassette subfamily A member 1): TFactS; PMID 14691458
- AKAP4 (A-kinase anchoring protein 4): TFactS; PMID 14691458
- ATP10B (ATPase phospholipid transporting 10B (putative)): TFactS; PMID 14691458
- ATP9A (ATPase phospholipid transporting 9A): TFactS; PMID 14691458
- BCL6 (BCL6 transcription repressor): TFactS; PMID 14691458
- BLVRA (biliverdin reductase A): TFactS; PMID 14691458
- BMP1 (bone morphogenetic protein 1): TFactS; PMID 14691458
- BMP7 (bone morphogenetic protein 7): TFactS; PMID 14691458
- CCNG2 (cyclin G2): TFactS; PMID 14691458
- CDH1 (cadherin 1): ExTRI, NTNU curated, TRRUST; PMID 23890107
- CDKN1A (cyclin dependent kinase inhibitor 1A): TFactS; PMID 14691458
- CEACAM6 (CEA cell adhesion molecule 6): TFactS; PMID 14691458
- CEACAM7 (CEA cell adhesion molecule 7): TFactS; PMID 14691458
- CLEC2B (C-type lectin domain family 2 member B): TFactS; PMID 14691458
- CLK1 (CDC like kinase 1): TFactS; PMID 14691458
- COL10A1 (collagen type X alpha 1 chain): ExTRI, GEREDB, NTNU curated; PMID 17328886, 22072985
- CTR9 (CTR9 component of Paf1/RNA polymerase II complex): TFactS; PMID 14691458
- DLX3 (distal-less homeobox 3): TFactS; PMID 14691458
- DLX5 (distal-less homeobox 5): TFactS; PMID 14691458
- DST (dystonin): TFactS; PMID 14691458
- EFEMP1 (EGF-like fibulin extracellular matrix protein 1): TFactS; PMID 14691458
- EFNA1 (ephrin A1): TFactS; PMID 14691458
- EGFR (epidermal growth factor receptor): TFactS; PMID 14691458
- FAS (Fas cell surface death receptor): TRRUST; PMID 21135115
- FGF10 (fibroblast growth factor 10): TFactS; PMID 12384550, 15328011
- FOXC1 (forkhead box C1): GEREDB; PMID 19782461
- FOXC2 (forkhead box C2): GEREDB, TRRUST; PMID 19360354, 19782461
- FZD6 (frizzled class receptor 6): TFactS; PMID 14691458
- GAST (gastrin): ExTRI, NTNU curated, Pavlidis2021; PMID 23110168
- H2AC19 (H2A clustered histone 19): TFactS; PMID 14691458
- H2AX (H2A.X variant histone): TRRUST; PMID 21860067
- HLA-DRA (major histocompatibility complex, class II, DR alpha): TFactS; PMID 14691458
- HLA-E (major histocompatibility complex, class I, E): TFactS; PMID 14691458
- HPGD (15-hydroxyprostaglandin dehydrogenase): TFactS; PMID 14691458
- IFITM1 (interferon induced transmembrane protein 1): TFactS; PMID 14691458
- IFNGR1 (interferon gamma receptor 1): TFactS; PMID 14691458
- IGFBP3 (insulin like growth factor binding protein 3): TFactS; PMID 14691458
- IL13 (interleukin 13): TFactS; PMID 14691458
- IRF9 (interferon regulatory factor 9): TFactS; PMID 14691458
- ITGA6 (integrin subunit alpha 6): TFactS; PMID 14691458
- JAG1 (jagged canonical Notch ligand 1): TFactS; PMID 14691458
- JUNB (JunB proto-oncogene, AP-1 transcription factor subunit): TFactS; PMID 14691458
- LAMB3 (laminin subunit beta 3): TFactS; PMID 14691458
- LUM (lumican): TFactS; PMID 14691458
- MAP3K4 (mitogen-activated protein kinase kinase kinase 4): TFactS; PMID 14691458
- MAPK6 (mitogen-activated protein kinase 6): TFactS; PMID 14691458
- MAZ (MYC associated zinc finger protein): TFactS; PMID 14691458
- MITF (melanocyte inducing transcription factor): ExTRI, NTNU curated; PMID 22496449
- MLH1 (mutL homolog 1): ExTRI, NTNU curated; PMID 24165159
- MMP10 (matrix metallopeptidase 10): TFactS; PMID 14691458
- MMP13 (matrix metallopeptidase 13): TFactS; PMID 14691458
- MSX2 (msh homeobox 2): TFactS; PMID 14691458
- MYC (MYC proto-oncogene, bHLH transcription factor): TFactS; PMID 14691458
- NPY2R (neuropeptide Y receptor Y2): TFactS; PMID 14691458
- PI3 (peptidase inhibitor 3): TFactS; PMID 14691458
- PRKACA (protein kinase cAMP-activated catalytic subunit alpha): TFactS; PMID 14691458
- PTEN (phosphatase and tensin homolog): TFactS; PMID 14691458
- RAPGEFL1 (Rap guanine nucleotide exchange factor like 1): TFactS; PMID 14691458
- RHOH (ras homolog family member H): TFactS; PMID 14691458
- RNASE3 (ribonuclease A family member 3): TFactS; PMID 14691458
- RORC (RAR related orphan receptor C): TFactS; PMID 14691458
- SPRR2A (small proline rich protein 2A): TFactS; PMID 14691458
- SYTL2 (synaptotagmin like 2): TFactS; PMID 14691458
- TIMP3 (TIMP metallopeptidase inhibitor 3): TFactS; PMID 14691458
- TNFRSF10B (TNF receptor superfamily member 10b): TRRUST; PMID 21135115
- TOB1 (transducer of ERBB2, 1): TFactS; PMID 14691458
- UGCG (UDP-glucose ceramide glucosyltransferase): TFactS; PMID 14691458
- UGT1A1 (UDP glucuronosyltransferase family 1 member A1): TFactS; PMID 14691458
- VAV3 (vav guanine nucleotide exchange factor 3): TFactS; PMID 14691458
- VDR (vitamin D receptor): TFactS; PMID 14691458
- VIPR1 (vasoactive intestinal peptide receptor 1): TFactS; PMID 14691458
- ZFC3H1 (zinc finger C3H1-type containing): TFactS; PMID 14691458

Targets with no sign in the literature, counted as activated by default (11):
- ATP4A (ATPase H+/K+ transporting subunit alpha): TFactS; PMID 15691835
- FGF8 (fibroblast growth factor 8): GEREDB; PMID 20934421
- FOXA2 (forkhead box A2): TRRUST; PMID 19360354
- FRZB (frizzled related protein): GEREDB; PMID 17035233
- HES1 (hes family bHLH transcription factor 1): ExTRI, NTNU curated; PMID 19124651
- JUN (Jun proto-oncogene, AP-1 transcription factor subunit): TRRUST; PMID 19219074
- MYF5 (myogenic factor 5): ExTRI, NTNU curated; PMID 24036067
- NR2F1 (nuclear receptor subfamily 2 group F member 1): TFactS; PMID 14691458
- SFRP1 (secreted frizzled related protein 1): GEREDB; PMID 17035233
- SOX2 (SRY-box transcription factor 2): ExTRI, GEREDB, NTNU curated; PMID 18927476
- SOX8 (SRY-box transcription factor 8): ExTRI, NTNU curated; PMID 22281533
